Pathway figure: Signalling by vitamin A and retinol-binding protein in regulation of insulin responses and lipid homeostasis
Paper: Signalling by vitamin A and retinol-binding protein in regulation of insulin responses and lipid homeostasis. Daniel C. Berry, et al. Biochim Biophys Acta. ;1821(1):168-176. PMC3204314, Figure 7
Possible Homo sapiens genes, matched automatically to the figure's text: STRA6, SOCS3, JAK2

Caption: Binding of RBP-ROH to the extracellular moiety of STRA6 triggers tyrosine phosphorylation in the receptor’s cytosolic domain. Phosphorylated STRA6 recruits and activates JAK2 which, in turn, phosphorylates STAT5. Activated STAT5 translocates to the nucleus to upregulate the expression of target genes, including SOCS3, which inhibits insulin signalling, and PPARγ, which enhances lipid accumulation.
